NRP1-VEGFC complex, heparin dependent

Organism: Homo sapiens

Subunits
Neuropilin-1 (NRP1, UniProt O14786). The membrane-bound isoform 1 is a receptor involved in the development of the cardiovascular system, in angiogenesis, in the formation of certain neuronal circuits and in organogenesis outside the nervous system. It mediates the chemorepulsant activity of semaphorins. It binds to semaphorin 3A, The PLGF-2 isoform of PGF, The VEGF-165 isoform of VEGF and VEGF-B. Coexpression with KDR results in increased VEGF-165 binding to KDR as well as increased chemotaxis. It may regulate VEGF-induced angiogenesis.
Vascular endothelial growth factor C (VEGFC, UniProt P49767). Growth factor active in angiogenesis, and endothelial cell growth, stimulating their proliferation and migration and also has effects on the permeability of blood vessels. May function in angiogenesis of the venous and lymphatic vascular systems during embryogenesis, and also in the maintenance of differentiated lymphatic endothelium in adults. Binds and activates VEGFR-2 (KDR/FLK1) and VEGFR-3 (FLT4) receptors.